Organism: Homo sapiens
Source: CORUM
Cell line: HEK293 cells
Purification: anti tag coimmunoprecipitation
Reference: PMID 18672896

Subunits (3):
- PECAM1 (platelet and endothelial cell adhesion molecule 1): Platelet endothelial cell adhesion molecule
- BDKRB2 (bradykinin receptor B2): B2 bradykinin receptor
- GNAQ (G protein subunit alpha q): Guanine nucleotide-binding protein G(q) subunit alpha

Complex: BDKRB2-GNAQ-PECAM1 complex
Coexpression of bradykinin receptor B2 (BKRB2), a Galphaq/11-coupled receptor, with PECAM-1 enhances formation of the PECAM-1-Galphaq/11 complex, suggesting an interaction between PECAM-1 and BKRB2. Co-immunoprecipitation experiments indicate that these two molecules indeed form a complex when expressed in HEK293 cells. Activation of ERK1/2 by bradykinin in HUVEC is enhanced when PECAM-1 expression is inhibited by transfection of small interference RNA against PECAM-1 (PMID: 18672896).
Functions: G protein-coupled receptor signaling pathway; regulation of ERK1 and ERK2 cascade
